Organism: Homo sapiens
EC: 1.6.99.-
Location: Nucleus; Mitochondrion intermembrane space
General function: Involved in oxidoreductase activity
Specific function: Probable oxidoreductase that acts as a caspase- independent mitochondrial effector of apoptotic cell death. Extramitochondrial AIF induces nuclear chromatin condensation and large scale DNA fragmentation (in vitro). Binds to DNA in a sequence-independent manner
Domains: Pyr_redox (PF00070), Pyr_redox_2 (PF07992)

Associated metabolites
FAD

Gene Ontology
Component: cell part; intracellular part; cytoplasm
Function: fad or fadh2 binding; oxidoreductase activity; binding; catalytic activity; adenyl nucleotide binding; purine nucleoside binding; nucleoside binding
Process: metabolic process; cellular process; cell redox homeostasis; cellular homeostasis; oxidation reduction

References
PMID 14702039, PMID 15489334, PMID 19608861, PMID 18669648, PMID 18691976, PMID 15772651, PMID 9989411, PMID 10913597, PMID 17967870, PMID 12198487

Protein: Apoptosis-inducing factor 1, mitochondrial (gene AIFM1, UniProt O95831, HMDBP02672); also called Programmed cell death protein 8